Enzyme: MAPK6
Organism: Homo sapiens
Modification: phosphorylation
Protein name: Mitogen-activated protein kinase 6

Substrates and sites (the sources may list a subunit or partner of the modifying enzyme):
- BCL2: Thr69 [HPRD, PhosphoSite, phosphoELM]; Ser70 [HPRD, PhosphoSite, phosphoELM]; Ser87 [HPRD, PhosphoSite, phosphoELM]
- CCNB1: Ser126 [HPRD, PhosphoSite, phosphoELM]; Ser128 [HPRD, PhosphoSite, phosphoELM]
- CDKN1A: Thr57 [HPRD, PhosphoSite, phosphoELM]; Ser130 [HPRD, PhosphoSite, phosphoELM]
- CEBPB: Thr235 [HPRD, PhosphoSite, phosphoELM]
- CEBPE: Thr74 [PhosphoSite, phosphoELM]
- ESR1: Ser118 [HPRD, PhosphoSite, phosphoELM]; Thr311 [HPRD, PhosphoSite, phosphoELM]
- ETS1: Thr82 [HPRD, PhosphoSite, phosphoELM]
- FOS: Ser374 [HPRD, PhosphoSite, phosphoELM]
- GRK2: Ser670 [HPRD, PhosphoSite, phosphoELM]
- H3C3: Ser29 [HPRD, phosphoELM]
- HSF1: Ser307 [HPRD, PhosphoSite, phosphoELM]
- IER3: Thr18 [HPRD, KEA, PhosphoNetworks, PhosphoSite, phosphoELM; PMID 12356731]
- LCK: Ser59 [HPRD, PhosphoSite, phosphoELM]
- LIFR: Ser1044 [HPRD, PhosphoSite, phosphoELM]
- MAPK6: Ser189 [HPRD, KEA, PhosphoSite, RLIMS-P, SIGNOR, phosphoELM; PMID 11741894, 18669648, 19651622, 8621539, 1741894, 26588708]
- MAPKAPK2: Thr25 [HPRD, PhosphoSite, phosphoELM]; Thr222 [HPRD, PhosphoSite, phosphoELM]; Ser272 [HPRD, PhosphoSite, phosphoELM]; Thr334 [HPRD, PhosphoSite, phosphoELM]
- MAPKAPK5: Thr182 [REACH, SIGNOR, Sparser; PMID 20734105, 28241849, 31930160]
- MEF2C: Ser397 [HPRD, phosphoELM]
- MYB: Ser653 [HPRD, PhosphoSite, phosphoELM]
- MYLK: Ser16 [phosphoELM]
- NCOA3: Ser857 [HPRD, PhosphoSite, REACH, RLIMS-P, Reactome, SIGNOR, Sparser, phosphoELM; PMID 22505454, 22800433, 31930160, 32516969]
- NR3C1: Ser226 [HPRD, PhosphoSite, phosphoELM]
- PLA2G4A: Ser505 [HPRD, PhosphoSite, phosphoELM]
- PPARA: Ser12 [HPRD, PhosphoSite, phosphoELM]; Ser21 [HPRD, PhosphoSite, phosphoELM]
- RCAN1: Ser167 [HPRD, PhosphoSite, phosphoELM]
- RPS6KA1: Thr368 [HPRD, PhosphoSite, phosphoELM]; Ser372 [HPRD, PhosphoSite, phosphoELM]
- RXRA: Thr82 [HPRD, PhosphoSite, phosphoELM]; Ser260 [HPRD, PhosphoSite, phosphoELM]
- SNTA1: Ser193 [HPRD, PhosphoSite, phosphoELM]; Ser201 [HPRD, PhosphoSite, phosphoELM]
- STMN1: Ser25 [HPRD, PhosphoSite, phosphoELM]; Ser38 [HPRD, PhosphoSite, phosphoELM]
- STMN2: Ser62 [HPRD, PhosphoSite, phosphoELM]; Ser73 [HPRD, PhosphoSite, phosphoELM]
- TCF3: Thr355 [HPRD, PhosphoSite, phosphoELM]
- TDP2: Ser60 [PhosphoSite, REACH, RLIMS-P, SIGNOR; PMID 26701725, 29216365]
- TP53: Thr55 [HPRD, PhosphoSite, phosphoELM]